Ligand: linsitinib
Type: synthetic organic

Targets:
- Insulin-like growth factor I receptor [IGF1R] (inhibitor, inhibition; pIC50 7.5; human; PMID 21425998)
- Insulin receptor [INSR] (inhibitor, inhibition; pIC50 7.1; human; PMID 21425998)
- Insulin receptor-related receptor [INSRR] (inhibitor, inhibition; pIC50 7.1; human; PMID 21425998)